Type: small molecule
Organism: Homo sapiens

Curated causal relations that act on it:
1. ODC1 (Ornithine decarboxylase) up-regulates the quantity of [this small molecule] by chemical modification.
  Evidence (PMID 14617280; Homo sapiens): Arginase generates ornithine, an aminoacid that can be further metabolized to proline via ornithine aminotransferase and to polyamines via ornithine decarboxylase (ODC)

Regulated entity: spermine
Identifier: CHEBI:15746